Pyrene-1,2-oxide (cpd19533) in ModelSEED biochemistry

formula C16H10O, charge 0, mass 218.0; SMILES C1=c2ccc3cccc4ccc(c2c43)C2OC12; InChIKey IRYBKFGKUNZRSI-UHFFFAOYSA-N

KEGG C18267

Formed in:
- O2 + 2 H+ + Pyrene => H2O + Pyrene-1,2-oxide (rxn16031, EC 1.14.-.-)
Consumed in:
- Pyrene-1,2-oxide <=> 1-Hydroxypyrene (rxn16032)